Text mining of the figure suggests these Homo sapiens genes: PARP1, MRE11, RAD50, ATM, ATR, H2AX, BRCA1, BRCA2, PCNA, RAD51, CDC25C, CTNNB1, CDK1

Caption: Characterization of the DNA damage response by CyTOF(A) Pathway map showing CyTOF antibody panel designed to measure proteins participating in the carboplatin-mediated DNA damage response. Proteins marked in gray were not measured due to unavailable antibodies. “β-catenin” is non-phospho-β-catenin. Table S1 provides detailed information about each antibody.(B) Schema of the experimental approach. Foundational experiments were performed using TYK-nu and UWB1.289 HGSC cell lines. Validation was performed using three spontaneously immortalized continuous HGSC cell lines (CIOV1, CIOV2, and CIOV3) derived from patient tumors
Paper: Coordinated protein modules define DNA damage responses to carboplatin at single-cell resolution in human ovarian carcinoma models. Jacob S. Bedia, et al. Cell Rep Med. 2025 Sep 16;6(9). PMC12490248, F1
Pathway figure: Characterization of the DNA damage response by CyTOF(A) Pathway map showing CyTOF antibody panel designed to measure proteins participating in the carboplatin-mediated DNA damage response
